4 reactions in ModelSEED biochemistry, ordered through shared intermediates.

1. H+ + Glucose-1-phosphate + TTP <=> PPi + dTDPglucose
  dTTP:alpha-D-glucose-1-phosphate thymidylyltransferase, rxn01675; EC 2.7.7.24; dG'0 0.2 +/- 0.0 kcal/mol (openTECR)
2. dTDPglucose => H2O + dTDP-4-oxo-6-deoxy-D-glucose
  dTDPglucose 4,6-hydro-lyase, rxn01997; EC 4.2.1.46; dG'0 -9.4 +/- 0.8 kcal/mol (eQuilibrator)
3. 2-Oxoglutarate + dTDP-4-amino-4,6-dideoxy-D-galactose <=> L-Glutamate + dTDP-4-oxo-6-deoxy-D-glucose
  dTDP-4-amino-4,6-dideoxy-D-galactose:2-oxoglutarate aminotransferase, rxn03066; EC 2.6.1.-, 2.6.1.33, 2.6.1.59; dG'0 -0.4 +/- 0.0 kcal/mol (openTECR)
4. Acetyl-CoA + dTDP-4-amino-4,6-dideoxy-D-galactose <=> CoA + H+ + dTDP-4-acetamido-4,6-dideoxy-D-galactose
  TDPFUCACTRANS-RXN.c, rxn11409; EC 2.3.1.-, 2.3.1.210; dG'0 -4.7 +/- 0.6 kcal/mol (eQuilibrator)

These steps belong to the MetaCyc pathway dTDP-N-acetylthomosamine biosynthesis.
Classes: Lipopolysaccharide Biosynthesis; dTDP-sugar Biosynthesis; Sugar Nucleotide Biosynthesis; Sugar Biosynthesis; Cell Structure Biosynthesis; Carbohydrate Biosynthesis
Contained in: enterobacterial common antigen biosynthesis; superpathway of dTDP-glucose-derived O-antigen building blocks biosynthesis
Contains: dTDP-L-rhamnose biosynthesis